Drug: Dipotassium glycyrrhizinate (JAN)
KEGG drug D02264
Also called: Glycyrrhizinate dipotassium; Neubormitin (TN)

## Properties
  Formula: C42H60O16. 2K
  Exact mass: 898.3155
  Mol weight: 899.11

## Efficacy
  Anti-inflammatory (ophthalmic)

## Targets
  HSD11B1

## Pathways of the targets
  Steroid hormone biosynthesis (hsa00140)

## Class
  Anti-inflammatory
  DG01504  Nonsteroidal anti-inflammatory drug (NSAID)

## Classification
  Classification of Japanese OTC drugs > Agents for integumentary system > 57 Analgesic, antipruritic, astringent, and anti-inflammatory remedies (incl. gel patches)
  Classification of Japanese OTC drugs > Agents for ophthalmologic use > 62 General eye drops
  Classification of Japanese OTC drugs > Agents for ophthalmologic use > 67 Eyewash
  Classification of Japanese OTC drugs > Agents for otolaryngologic use > 69 Oral medicine for nasal inflammation
  Classification of Japanese OTC drugs > Agents for dental and stomatological use > 73 Stomatologic and laryngologic remedies (incl. toche without claims for cough and phlegm)
  Risk category of Japanese OTC drugs > Third-class OTC drugs > Inorganic and organic chemicals > Glycyrrhizin
  Drug groups > Anti-inflammatory > DG01504  Nonsteroidal anti-inflammatory drug (NSAID)
  Target-based classification of drugs > Enzymes > Oxidoreductases (EC1) > Dehydrogenases > HSD11B1

## Comment
  Same as: C14049
  Chemical structure group: DG03217

## Cross-references
  CAS: 68797-35-3
  PubChem: 7849323
  ChEBI: 79402
  LigandBox: D02264
  J-GLOBAL: J575.578F
